Pathway: S-adenosyl-L-methionine biosynthesis
Organism: Shigella boydii serotype 4 (strain Sb227)

Class: Amino-acid biosynthesis

Sub-pathway: S-adenosyl-L-methionine from L-methionine
Step 1 of 1: S-adenosylmethionine synthase, gene metK (SBO_3048), UniProt Q31WK4, EC 2.5.1.6
  L-methionine + ATP + H2O = S-adenosyl-L-methionine + phosphate + diphosphate [RHEA:21080]
  Cofactors: Mg(2+), K(+)
  Location: Cytoplasm
  Evidence for the pathway: by sequence model
